Defective SLC12A3 causes Gitelman syndrome (GS)

Organism: Homo sapiens
Source: Reactome R-HSA-5619087

The SLC12A3 gene encodes for the Thiazide-sensitive sodium-chloride cotransporter (TSC). TSC mediates sodium and chloride removal from the distal convoluted tubule of the kidney. Defects in SLC12A3 are the cause of Gitelman syndrome (GS aka familial hypokalemic hypomagnesemia; MIM:263800). GS is an autosomal recessive disorder characterised by hypokalemic metabolic alkalosis, hypomagnesemia, and hypocalciuria. Patients can present with periods of muscular weakness and tetany, usually accompanied by abdominal pain, vomiting and fever. GS has overlapping features with Bartter syndrome (caused by defects in SLC12A1). This cotransporter is the major target for thiazide-type diuretics, used in the treatment of hypertension, extracellular fluid overload and renal stone disease (Nakhoul et al. 2012).
References, PMID: 22169961

Part of: SLC transporter disorders

Steps:

(1) Defective SLC12A3 does not cotransport Cl-, Na+ from extracellular region to cytosol
Failed reaction: it does not take place, and no products form. Normal inputs: Na+ + Cl-
Compartment: extracellular region
Defective catalyst: SLC12A3 mutants [plasma membrane], lacking its normal sodium:chloride symporter activity
The SLC12A3 gene encodes for the Thiazide-sensitive sodium-chloride cotransporter (TSC). TSC mediates sodium and chloride removal from the distal convoluted tubule of the kidney. Defects in SLC12A3 are the cause of Gitelman syndrome (GS aka familial hypokalemic hypomagnesemia; MIM:263800). GS is an autosomal recessive disorder characterised by hypokalemic metabolic alkalosis, hypomagnesemia, and hypocalciuria. Patients can present with periods of muscular weakness and tetany, usually accompanied by abdominal pain, vomiting and fever. GS has overlapping features with Bartter syndrome (caused by defects in SLC12A1). Mutations in SLC12A3 that can cause GS include L850P, L272P, G741R, T392I and E121D (Simon et al. 1996, Glaudemans et al. 2012). The most common mutation in Asian GS patients is T60M (Yang et al. 2013).
Where:
  SLC12A3 mutants = any of SLC12A3 G741R, SLC12A3 L272P, SLC12A3 L850P, SLC12A3 T392I, SLC12A3 T60M, SLC12A3 E121D
References, PMID: 23833262, 8528245, 22009145

Genes (1): SLC12A3